ABA2 (Zeaxanthin epoxidase, chloroplastic, Q96375), Capsicum annuum

Lipid metabolism enzyme curated in SwissLipids (SLP:000001507). Curated reactions: 3.

1. 2 H+ + O2 + zeaxanthin + 2 reduced [adrenodoxin] => all-trans-antheraxanthin + H2O + 2 oxidized [adrenodoxin] (RHEA:24085)
2. all-trans-antheraxanthin + O2 + 2 H+ + 2 reduced [adrenodoxin] => all-trans-violaxanthin + H2O + 2 oxidized [adrenodoxin] (RHEA:14938)
3. O2 + 2 H+ + 2 reduced [adrenodoxin] + beta-cryptoxanthin => (5R,6S)-5,6-epoxi-beta-cryptoxanthin + 2 oxidized [adrenodoxin] + H2O (RHEA:49317)